DDC+SLC18A2
Organism: Homo sapiens

Receptors in cell-cell communication lists:
1. DRD1 (Dopamine receptor D1): listed by CellChatDB v2, OmniPath ligrecextra; Dopamine signalling; non-protein signaling; PMID 33750903, 35679960, 15521361
2. DRD2 (Dopamine receptor D2): listed by CellChatDB v2, OmniPath ligrecextra; Dopamine signalling; non-protein signaling; PMID 33750903, 35679960, 15521361
3. DRD3 (Dopamine receptor D3): listed by CellChatDB v2, OmniPath ligrecextra; Dopamine signalling; non-protein signaling; PMID 33750903, 35679960, 15521361
4. DRD4 (Dopamine receptor D4): listed by CellChatDB v2, OmniPath ligrecextra; Dopamine signalling; non-protein signaling; PMID 33750903, 35679960, 15521361
5. DRD5 (Dopamine receptor D5): listed by CellChatDB v2, OmniPath ligrecextra; Dopamine signalling; non-protein signaling; PMID 33750903, 35679960, 15521361